M_PPM_methoxy_mycolate__2_cyclopropanated_rings (cpd16248) in ModelSEED biochemistry

formula C95H182O14P2, charge -2, mass 1608.0

Synonyms: M_PPM_methoxy_mycolate_2_cyclopropanated_rings

Formed in:
- methoxy mycolate (2 cyclopropanated rings) + M_Polyprenyl_mannose <=> M_PPM_methoxy_mycolate__2_cyclopropanated_rings (rxn11360)
Consumed in:
- H+ + Trehalose 6-phosphate + M_PPM_methoxy_mycolate__2_cyclopropanated_rings <=> M_Polyprenyl_mannose + M_trehalose_methoxy_mycolate_phosphate_2_cyclopropanated_rings (rxn11365)